OMDM 169
Homo sapiens, Comparative Toxicogenomics Database, MeSH C538985

OMDM 169 results in decreased activity of protein:
- MGLL, PNLIP (PMID 19027877)

Effects on cell and tissue processes:
- OMDM 169 promotes the reaction [[lipopolysaccharide, Escherichia coli O111 B4 affects endocannabinoid signaling pathway] which results in increased abundance of anandamide], in Lung, Macrophages, Cells, Cultured (PMID 26467187)
